Operon: Redox Process (SMP0001890, PW001876)

Organism: Escherichia coli
Category: Metabolite Pathway / Signaling

Description
The fixABCX operon in E. coli contains four genes which encode for proteins that are potentially used in the anaerobic metabolism of carnitine, similar to those in the caiTABCDE operon. This operon can be activated by the cAMP-activated global transcriptional regulator CRP. Both the fix and cai operons are expressed in anaerobic conditions to metabolize carnitine, and they are found very close to one another in the genome, in opposite directions. The first gene, fixA, encodes for a protein which, with the protein produced by fixB, form a heterodimer protein. This protein may work as an electron transfer proteins, due to their similarity to electron transport flavoproteins in mammals. The third gene, fixC, encodes a protein that may be part of an electron transfer system in the anaerobic metabolism of carnitine. The final gene, fixX, encodes a ferredoxin-like protein involved in carnitine reduction.

Proteins
cAMP-activated global transcriptional regulator CRP (crp, P0ACJ8); Ferredoxin-like protein FixX (fixX, P68646); Protein FixA (fixA, P60566); Protein FixC (fixC, P68644); Protein FixB (fixB, P31574)

Reactions and transport
1. Putative frerredoxin FixX => Ferredoxin-like protein FixX (fixX); in Cytosol
2. Promoter => FixA protein; in Cytosol
3. FixA protein => Protein FixA (fixA); in Cytosol
4. Putative frerredoxin FixX => terminator; in Cytosol
5. FixC protein => Protein FixC (fixC); in Cytosol
6. FixB protein => Protein FixB (fixB); in Cytosol

Regulation
CRP-cAMP DNA-binding transcriptional dual regulator (crp) activates (+) Promoter

References
PMID 12081978, PMID 9573142, PMID 7473063, PMID 1630901, PMID 9278503, PMID 16738553, PMID 6280141, PMID 6280140